# hsa-miR-200a-3p

Organism: Homo sapiens
Source: miRTarBase
Content: experimentally tested microRNA to target interactions; genes are those of the organism named

Repressed targets with strong evidence (73):
- SHC1 (SHC adaptor protein 1): Reporter assay; PMID 20005803
- RIN2 (Ras and Rab interactor 2): Reporter assay; PMID 20005803
- SEPTIN7 (septin 7): Reporter assay; PMID 20005803
- GRB2 (growth factor receptor bound protein 2): Luciferase reporter assay (site AUAUAUUUAAAGAUCAGUGUUU, AUAUAUUUAAAGAUGUCACAAU); PMID 23874841
- MFF (mitochondrial fission factor): Immunofluorescence, Western blot; PMID 28148392
- KLF6 (KLF transcription factor 6): Luciferase reporter assay, Western blotting, qRT-PCR (site GGCAACTTGACTGTCAGTGTTA); PMID 37975481
- STMN1 (stathmin 1): Luciferase reporter assay, Western blotting, qRT-PCR (site AGGGGAGAAACUGAAAGUGUUU); PMID 33568625
- YAP1 (Yes1 associated transcriptional regulator): Western blot; PMID 23340296
- ZEB2 (zinc finger E-box binding homeobox 2): Luciferase reporter assay, qRT-PCR; qRT-PCR, Western blot; qRT-PCR, Luciferase reporter assay, Western blot; Luciferase reporter assay, Microarray, Western blot; Luciferase reporter assay; Luciferase reporter assay, qRT-PCR, Western blot, Western blot;qRT-PCR; Luciferase reporter assay, qRT-PCR, Western blot; Luciferase reporter assay, qRT-PCR, Western blot (site UGCAAAAAUUUUGUACAGUGUUA, CCUUUGCACCAGCUUCAGUGUUA); Immunohistochemistry, Luciferase reporter assay, qRT-PCR, Western blot; Immunofluorescence, Immunohistochemistry, In situ hybridization, qRT-PCR, Western blot; Flow, Immunohistochemistry, Luciferase reporter assay, Microarray, qRT-PCR, Western blot; Immunofluorescence, Microarray, qRT-PCR, Western blot; Luciferase reporter assay, qRT-PCR, Western blot, Microarray, intrarenal expression, Immunohistochemistry, Other, Western blot;qRT-PCR, Immunofluorescence, In situ hybridization, Flow, Immunoblot; Luciferase reporter assay, Western blotting, qRT-PCR (site GCAAAAAUUUUGUACAGUGUUA); PMID 18411277, 19703993, 18381893, 18376396, 19854497, 18829540, 19931509, 21049046, 21389093, 21529905, 23386720, 23381389 and 6 more
- TRAPPC2B (trafficking protein particle complex subunit 2B): Luciferase reporter assay; Luciferase reporter assay, Other; PMID 18835392
- RASSF2 (Ras association domain family member 2): Reporter assay; PMID 20005803
- CDK6 (cyclin dependent kinase 6): Luciferase reporter assay, qRT-PCR, Western blot (site UCUGUGAUCUUUUAAAGUGUUAC); PMID 24009066
- CCNE2 (cyclin E2): Luciferase reporter assay (site GUUUUUCCUUUAAUCCAGUGUUA); PMID 22183793
- ZBTB20 (zinc finger and BTB domain containing 20): Luciferase reporter assay, qRT-PCR, RNA-seq (site AAGUACACCGCUUGCAGUGUUUCAGUGGACA); PMID 38869276
- PTPRD (protein tyrosine phosphatase receptor type D): Reporter assay; PMID 20005803
- BIN1 (bridging integrator 1): Luciferase reporter assay, Western blotting, qRT-PCR, Immunoprecipitaion (IP), Immunohistochemistry (IHC) (site uugaaaauaaaucuuAGUGUUc); PMID 35149697
- MYB (MYB proto-oncogene, transcription factor): Flow, Luciferase reporter assay, qRT-PCR, Western blot; PMID 22101269
- EGR2 (early growth response 2): Luciferase reporter assay (site GUUUUGUGACUUAAAAGUGUUAC); PMID 36811100
- HFE (homeostatic iron regulator): Western blot, qRT-PCR (site uuugggaUGCUACUCUAGUAUUc); PMID 23708087
- SRF (serum response factor): Immunoblot, Luciferase reporter assay, qRT-PCR (site AGUAUUA, CAGUAUU); PMID 22907787
- TGFB2 (transforming growth factor beta 2): Luciferase reporter assay, qRT-PCR, Western blot (site AGAGCCU UG GU UCAU CAG UG UUA, AGAG CC U UGGU UCAUG U CACAAA); Luciferase reporter assay, qRT-PCR, Western blot, microarray; PMID 27267902, 32564748
- DEK (DEK proto-oncogene): Immunohistochemistry, Luciferase reporter assay, qRT-PCR, Western blot; PMID 26947878
- DLC1 (DLC1 Rho GTPase activating protein): Western blot, qRT-PCR (site auuUAGUUACCAUUUUCAGUGUUa, guAUUUUGGAUAUCAGUGUUc); Luciferase reporter assay, Western blotting, qRT-PCR, Immunohistochemistry (IHC) (site GAGUAUUUUGGAUAUCAGUGUUC); PMID 23708087, 34751841
- MYH10 (myosin heavy chain 10): Luciferase reporter assay, Western blot (site CAGTGTTACAGTGAACACTTAGCATCC, CAGTGTTAATTCTAAATCCTTGATCCT); PMID 24858044
- TCF7L1 (transcription factor 7 like 1): Reporter assay; PMID 20005803
- FOXJ1 (forkhead box J1): Luciferase reporter assay, Western blotting, qRT-PCR; PMID 32711573
- GFOD3P (Gfo/Idh/MocA-like oxidoreductase domain containing 3, pseudogene): ELISA, Luciferase reporter assay, qRT-PCR, Western blot; PMID 28403886
- STAT4 (signal transducer and activator of transcription 4): Luciferase reporter assay, Western blotting, qRT-PCR (site ACAACUUUAAGAAACCAGUGUUA); PMID 33552256
- PTEN (phosphatase and tensin homolog): qRT-PCR, Western blot (site AACCCUUUAUCUCUUAGUGUUAU); PMID 24413994
- DNMT1 (DNA methyltransferase 1): ChIP-seq, qRT-PCR, Western blot; PMID 25595591
- ERBIN (erbb2 interacting protein): Reporter assay; Other, Reporter assay; PMID 20005803
- GDAP1 (ganglioside induced differentiation associated protein 1): Immunofluorescence, In situ hybridization, Luciferase reporter assay, Northern blot, qRT-PCR, Western blot (site UGUAUACUUUGACCUCAGUGUUA); PMID 20827281
- MMP2 (matrix metallopeptidase 2): Luciferase reporter assay, Western blotting, qRT-PCR; PMID 31772330
- WASF3 (WASP family member 3): Luciferase reporter assay; PMID 19801681
- HGF (hepatocyte growth factor): qRT-PCR, Western blot; PMID 27374174
- KLF11 (KLF transcription factor 11): Reporter assay; PMID 20005803
- AREG (amphiregulin): ELISA, Immunohistochemistry, Immunoprecipitaion, Luciferase reporter assay, Microarray, qRT-PCR, Western blot; PMID 24762440
- ELMO2 (engulfment and cell motility 2): Reporter assay; PMID 20005803
- MACC1 (MET transcriptional regulator MACC1): qRT-PCR, Luciferase reporter assay, Western blot (site CAGUGUU); PMID 25482402
- KEAP1 (kelch like ECH associated protein 1): Luciferase reporter assay, qRT-PCR, Western blot; PMID 21914820
- DLX5 (distal-less homeobox 5): Luciferase reporter assay; PMID 19454767
- FNDC3B (fibronectin type III domain containing 3B): Luciferase reporter assay, Western blotting, qRT-PCR (site UACUUUUGUAAUUUUAGGUCAG); PMID 34880446
- CTNNB1 (catenin beta 1): qRT-PCR, Luciferase reporter assay, Western blot (site UUUUAAGUCUCUCGUAGUGUUAA, UUUUAAGUCUCUCGUCGUGCUCA); Luciferase reporter assay, qRT-PCR, Western blot, Reporter assay;Western blot;qRT-PCR (site UUUUAAGUCUCUCGUAGUGUUAA); Luciferase reporter assay, qRT-PCR, Western blot, Flow (site UUUUAAGUCUCUCGUAGUGUUAA); Luciferase reporter assay (site auuuuauucucuucuaguuuuga, auuuuauucucuucuaguccuga); Immunocytochemistry, Luciferase reporter assay, qRT-PCR, Western blot (site ATATCCAGTTTGACAGTGTTC, UUUUAAGUCUCUCGUAGUGUUAA); PMID 19703993, 19931509, 22211245, 26878281, 28302418
- ZEB1 (zinc finger E-box binding homeobox 1): Luciferase reporter assay, Microarray, Western blot (site gcaaaaucaucagaaucaguguuu, UGAGAUUUGAUUUAACAGUGUUA); qRT-PCR, Western blot; qRT-PCR, Luciferase reporter assay, Western blot, Reporter assay; Luciferase reporter assay, qRT-PCR; Luciferase reporter assay; Luciferase reporter assay, qRT-PCR, Western blot; Immunofluorescence, Immunohistochemistry, In situ hybridization, qRT-PCR, Western blot; Luciferase reporter assay, Microarray, Western blot, qRT-PCR, Immunohistochemistry, Other, Reporter assay, Immunofluorescence, In situ hybridization; PMID 18376396, 19703993, 18381893, 19854497, 18829540, 21049046, 21389093, 21874049, 23381389, 24127332, 19574400
- SNHG10 (small nucleolar RNA host gene 10): Luciferase reporter assay, Western blotting, qRT-PCR, Immunoprecipitaion (IP), Immunohistochemistry (IHC) (site CgagAUAUUGuUUAgCAGAUggAGUGUU); PMID 35149697
- MNX1 (motor neuron and pancreas homeobox 1): Luciferase reporter assay, qRT-PCR, Western blot; PMID 26801823
- MALAT1 (metastasis associated lung adenocarcinoma transcript 1): Luciferase reporter assay, qRT-PCR; PMID 26461224
- PINK1-AS (PINK1 antisense RNA): Immunohistochemistry (IHC), In situ hybridization, Luciferase reporter assay (site CAACAGTGTTA); PMID 33958720
- SMAD2 (SMAD family member 2): Luciferase reporter assay (site GTCTG GTCTG, ATCCG); PMID 22020340
- TP53 (tumor protein p53): Luciferase reporter assay, Western blot (site agagauggggucucacaguguug); PMID 23144891
- ATRX (ATRX chromatin remodeler): Western blot, qRT-PCR; PMID 23708087
- FOXA2 (forkhead box A2): Luciferase reporter assay, qRT-PCR, Western blot; PMID 28367241
- MAP2K4 (mitogen-activated protein kinase kinase 4): Luciferase reporter assay, Western blotting, qRT-PCR, Flow cytometry, Immunocytochemistry (ICC); PMID 32016794
- MAPK14 (mitogen-activated protein kinase 14): Luciferase reporter assay, Microarray, Western blot (site AGUAUAAAGUCACUUCCAGUGUUGGC, GCACAUGUGACCACAUACGUGUUAGG); Luciferase reporter assay, Western blotting, qRT-PCR (site AUAAAGUCACU-UCCAGUGUUG); PMID 22101765, 35755441
- THRB (thyroid hormone receptor beta): Luciferase reporter assay, Next Generation Sequencing (NGS), RISC-IP, qRT-PCR, Western blot; PMID 27734462
- GEMIN2 (gem nuclear organelle associated protein 2): Reporter assay; Reporter assay, Other; PMID 18381893, 19703993
- ZFPM2 (zinc finger protein, FOG family member 2): Luciferase reporter assay, Western blot, Reporter assay (site UUUAUUUUACCAGCAGUAUUC, CAAAAUUACUGGAAGCAGUAUUG); PMID 20005803
- SPAG9 (sperm associated antigen 9): Luciferase reporter assay, qRT-PCR, Western blot (site GCUGUGUUACUGCACCAGUGUUA, GCUGUGUUACUGCACAUUAUGGU); PMID 26797273
- GJA1 (gap junction protein alpha 1): Luciferase reporter assay, qRT-PCR, Western blot; PMID 26283635
- BMPR2 (bone morphogenetic protein receptor type 2): Luciferase reporter assay, Western blotting, qRT-PCR (site uuauauuquauCAGUGUUu); PMID 34903128
- EGFR (epidermal growth factor receptor): Western blot; PMID 28057023
- VAC14 (VAC14 component of PIKFYVE complex): Reporter assay; PMID 20005803
- HMGB1 (high mobility group box 1): ELISA, Luciferase reporter assay, qRT-PCR, Western blot; PMID 28403886
- UBASH3B (ubiquitin associated and SH3 domain containing B): Immunohistochemistry, Luciferase reporter assay, Microarray, qRT-PCR, Western blot; PMID 23784775
- PDCD4 (programmed cell death 4): Luciferase reporter assay, Next Generation Sequencing (NGS), RISC-IP, qRT-PCR, Western blot (site CUUUCUUUCAAGGACAGUGUUU, CUUUCUUUCAAGGAACTGTUUU); PMID 27734462
- FOXG1 (forkhead box G1): Western blot; PMID 25937343
- BAP1 (BRCA1 associated deubiquitinase 1): Reporter assay; Microarray, Other, Reporter assay; PMID 20005803, 19574400
- EZH2 (enhancer of zeste 2 polycomb repressive complex 2 subunit): ChIP-seq, qRT-PCR, Western blot; PMID 25595591
- WDR37 (WD repeat domain 37): Reporter assay; PMID 20005803
- KLHL20 (kelch like family member 20): Reporter assay; PMID 20005803
- SMAD3 (SMAD family member 3): Luciferase reporter assay (site GTCTG GTCTG, ATCCG); PMID 22020340
- HOXB5 (homeobox B5): Reporter assay; PMID 20005803
- TFAM (transcription factor A, mitochondrial): Luciferase reporter assay, Western blot; PMID 24684598

Weak evidence from HITS-CLIP, PMID 19536157 (9):
- CLDND1 (claudin domain containing 1)
- BICRAL (BICRA like chromatin remodeling complex associated protein)
- CELF1 (CUGBP Elav-like family member 1)
- CCDC71L (coiled-coil domain containing 71 like)
- ERO1A (endoplasmic reticulum oxidoreductase 1 alpha)
- RO60 (Ro60, Y RNA binding protein)
- SCD5 (stearoyl-CoA desaturase 5)
- PEX11A (peroxisomal biogenesis factor 11 alpha)
- HSPA4 (heat shock protein family A (Hsp70) member 4)

Weak evidence from HITS-CLIP, PMID 23313552 (5):
RBM28, POLR3F, LPP, ADNP2, COX6B1

Weak evidence from HITS-CLIP, PMID 23706177 (4):
- A1BG (alpha-1-B glycoprotein)
- DNAJC28 (DnaJ heat shock protein family (Hsp40) member C28)
- RPL12 (ribosomal protein L12)
- ZNF292 (zinc finger protein 292)

Weak evidence from HITS-CLIP, PMID 23824327 (7):
ANGPTL7 APOOL CCDC18 LHX1 PRKAA2 YME1L1 ZNF621

Weak evidence from HITS-CLIP, PMID 28735896 (1):
UQCRFS1

Weak evidence from Microarray, Northern blot, PMID 16331254 (4):
G3BP2, PCDH8, PSMD2, RAB30

Weak evidence from Microarray, PMID 17875710 (2):
VCAM1, GATA6

Weak evidence from Northern blot, PMID 19135902 (1):
TFRC

Weak evidence from PAR-CLIP, PMID 20371350 (7):
CDV3, XPOT, RAB8B, TRMT112, HNRNPAB, QKI, KIAA1549L

Weak evidence from PAR-CLIP, PMID 21572407 (8):
ARK2N EPHA7 H2AZ1 PGAM4 PIGW SLC35D1 SPRYD4 TNKS2

Weak evidence from PAR-CLIP, PMID 22012620 (5):
ATXN7L1, ELAVL2, KIAA1549, MALT1, PGK1

Weak evidence from PAR-CLIP, PMID 22100165 (5):
CHML DPY19L1 NDST4 SEPTIN8 STXBP2

Weak evidence from PAR-CLIP, PMID 22291592 (1):
- PRELID2 (PRELI domain containing 2)

Weak evidence from PAR-CLIP, PMID 23446348 (7):
DENND11, MARCHF6, TMOD3, ZMAT3, IPO5, OGT, ZNF805

Weak evidence from PAR-CLIP, PMID 23592263 (9):
- ARL5B (ARF like GTPase 5B)
- BICD2 (BICD cargo adaptor 2)
- CYP1B1 (cytochrome P450 family 1 subfamily B member 1)
- MCL1 (MCL1 apoptosis regulator, BCL2 family member)
- PPP1R15B (protein phosphatase 1 regulatory subunit 15B)
- PSMD11 (proteasome 26S subunit, non-ATPase 11)
- TRAM1 (translocation associated membrane protein 1)
- YRDC (yrdC N6-threonylcarbamoyltransferase domain containing)
- ZBTB34 (zinc finger and BTB domain containing 34)

Weak evidence from PAR-CLIP, PMID 24398324 (7):
- BRD3 (bromodomain containing 3)
- EPHA2 (EPH receptor A2)
- GNA13 (G protein subunit alpha 13)
- HNRNPF (heterogeneous nuclear ribonucleoprotein F)
- MED13 (mediator complex subunit 13)
- POFUT4 (protein O-fucosyltransferase 4)
- USP53 (ubiquitin specific peptidase 53)

Weak evidence from PAR-CLIP, PMID 26701625 (2):
IRF2BPL, RUSF1

Weak evidence from PAR-CLIP, PMID 27292025 (5):
KLF12 MDM4 PHB2 RAP2C TNFRSF10B

Weak evidence from qRT-PCR, PMID 25768283 (1):
- DICER1 (dicer 1, ribonuclease III)

Weak evidence from qRT-PCR, PMID 26535690 (1):
- STAT3 (signal transducer and activator of transcription 3)
